Decrease, histaminergic neuron excitation leads to Impairment, Learning and memory
Key event relationship 1643, AOP-Wiki
Upstream event: Decrease, histaminergic neuron excitation
Downstream event: Impairment, Learning and memory

Part of:
- Histamine (H2) receptor antagonism leading to reduced survival (AOP 99)